Reaction: Gcvh-L protein (MNXM1093001) [side 1] = Gcvh-L protein (MNXM1093001) [side 2]
Mass and charge balanced. Transport between compartments.

The same reaction in each source database:
- BiGG: Gcvh-L protein [model boundary] = Gcvh-L protein [cytosol]

Names: GcvH-L complex formation

Source identifiers: BiGG sink_GCVHLF
MetaNetX MNXR163373
